Target: HNRNPA1
Organism: Homo sapiens
Identifier: P09651
Protein name: Heterogeneous nuclear ribonucleoprotein A1

Regulation collected from pathway and interaction resources:
1. PRMT1 (Protein arginine N-methyltransferase 1) acts on HNRNPA1 [HINT, HPRD, HPRD-phos; PMID 17264152, 19101556, 8663146, 15782174, 8288564, 9891755]
2. TNPO1 (Transportin-1) activates HNRNPA1 [DIP, HINT, HPRD, Lit-BM-17, SIGNOR; PMID 17435768, 16901787, 35271311, 9144189, 29970603]
3. MAP3K14 (Mitogen-activated protein kinase kinase kinase 14) acts on HNRNPA1 [PhosphoPoint, SPIKE; PMID 14743216, 17145710]
4. MKNK2 (MAP kinase-interacting serine/threonine-protein kinase 2) acts on HNRNPA1 [dbPTM; PMID 16111636, 19413330]
5. RIPK3 (Receptor-interacting serine/threonine-protein kinase 3) acts on HNRNPA1 [PhosphoPoint, SPIKE; PMID 14743216, 17145710]
6. RPS6KB2 (Ribosomal protein S6 kinase beta-2) activates HNRNPA1 [PhosphoSite, REACH, RLIMS-P, SIGNOR, Sparser, iPTMnet; PMID 25324306, 29344170]
7. AKT1 (RAC-alpha serine/threonine-protein kinase) inhibits HNRNPA1 [PhosphoSite, SIGNOR, iPTMnet, phosphoELM; PMID 18562319]
8. CSNK2A1 (Casein kinase II subunit alpha) acts on HNRNPA1 [PhosphoNetworks, PhosphoSite, iPTMnet, phosphoELM; PMID 8451194]
9. MKNK1 (MAP kinase-interacting serine/threonine-protein kinase 1) acts on HNRNPA1 [HPRD, PhosphoSite, iPTMnet, phosphoELM; PMID 16111636]
10. PRKCA (Protein kinase C alpha type) inhibits HNRNPA1 [SIGNOR, iPTMnet; PMID 7727389]
11. TARDBP (TAR DNA-binding protein 43) activates HNRNPA1 [SIGNOR; PMID 33163270]
12. UBQLN2 (Ubiquilin-2) activates HNRNPA1 [Lit-BM-17, SIGNOR; PMID 25616961]
13. Signalling regulators without a cited paper, each acts on HNRNPA1: PRKACA [PhosphoSite, iPTMnet, phosphoELM]; PRKCZ [PhosphoPoint]; PRKX, PRKY [PhosphoSite, phosphoELM]
14. MYC (Myc proto-oncogene protein) induces transcription of HNRNPA1 [DoRothEA-A, ENCODE-proximal, HTRI, HTRIdb, RegNetwork, SIGNOR, TFactS, TRED, TRRUST, DoRothEA confidence A; PMID 12695333, 12747840, 20010808]
15. AR (Androgen receptor) induces transcription of HNRNPA1 [DoRothEA-A, DoRothEA-reviews, HTRIdb, DoRothEA confidence A; PMID 20610535]
16. hsa-miR-149 targets the mRNA of HNRNPA1 [miRTarBase; PMID 37252969]
17. hsa-miR-18a* targets the mRNA of HNRNPA1 [ncRDeathDB; PMID 24166503]
18. hsa-miR-18a-5p targets the mRNA of HNRNPA1 [ncRDeathDB; PMID 24166503]
19. Phosphorylation at Ser4 by RPS6KB2 [PhosphoSite]
20. Phosphorylation at Ser6 by RPS6KB2 [PhosphoSite, REACH, RLIMS-P, Sparser; PMID 25324306, 29344170]
21. Phosphorylation at Ser95 by PRKCA [SIGNOR; PMID 7727389]
22. Phosphorylation at Ser192 by MKNK2 [dbPTM; PMID 16111636]; MKNK1 [PhosphoSite, phosphoELM]
23. Methylation at Arg194 by PRMT1 [HPRD; PMID 15782174, 8288564, 9891755]
24. Phosphorylation at Ser199 by CSNK2A1 [KEA, PhosphoSite, phosphoELM; PMID 8451194]; AKT1 [PhosphoSite, SIGNOR, phosphoELM; PMID 18562319]; PRKACA [PhosphoSite, phosphoELM]; PRKX [PhosphoSite, phosphoELM]; PRKY [PhosphoSite, phosphoELM]
25. Methylation at Arg206 by PRMT1 [HPRD; PMID 15782174, 8288564, 9891755]
26. Methylation at Arg218 by PRMT1 [HPRD; PMID 8288564, 9891755]
27. Methylation at Arg225 by PRMT1 [HPRD; PMID 15782174, 8288564, 9891755]
28. Phosphorylation at Ser362 by MKNK2 [dbPTM; PMID 16111636, 19413330]; MKNK1 [HPRD, PhosphoSite, phosphoELM]
29. Phosphorylation at Ser363 by MKNK2 [dbPTM; PMID 16111636, 19413330]; MKNK1 [HPRD, PhosphoSite, phosphoELM]
30. Phosphorylation at Ser364 by MKNK2 [dbPTM; PMID 16111636, 19413330]; MKNK1 [HPRD, PhosphoSite, phosphoELM]
31. Binding partners, no direction known: ABHD16A [HPRD, SPIKE; PMID 14667819, 16189514]; EIF4A3 [HINT, SPIKE; PMID 14730019, 23084401, 23085716, 17145710]; FEN1 [HPRD, Lit-BM-17, SPIKE; PMID 14690413, 16189514]; HNRNPA1 [DIP, HINT, IntAct, Lit-BM-17; PMID 23455423, 10772858, 29439243, 29946118, 31043593, 33311513, 37481159]; HNRNPA2B1 [HINT, IntAct; PMID 26496610, 35271311, 30021884]; HNRNPC [HINT, IntAct; PMID 11546873, 22446626, 35271311, 30021884]; HNRNPH3 [HINT, IntAct, Lit-BM-17; PMID 22446626, 26496610, 22365833, 25324306]; KHDRBS1 [HINT, IntAct; PMID 17371836, 17548472, 20186123, 24514149, 26496610]; PHYHIP [HPRD, SPIKE; PMID 16169070]; PRRC2A [HPRD, SPIKE; PMID 14667819, 16713569]; PSMD9 [BioGRID, HINT, IntAct, LMPID, Lit-BM-17; PMID 31287951, 24720748, 25009770]; RPL21 [HPRD, SPIKE; PMID 16169070]; SAFB [BioGRID, HINT, HPRD; PMID 10212141, 26496610]; TOP1 [HINT, InnateDB, SPIKE; PMID 15848144, 17481653, 35271311, 17145710]; XRN1 [HPRD, SPIKE; PMID 15231747]

Intercellular roles and location: intracellular
NetPath pathways: Epidermal growth factor receptor (EGFR); Interleukin-6 (IL-6)